Sudden cardiac death
Key event 1964, AOP-Wiki

Level of organisation: Individual
Upstream events: Torsades de Pointes

Part of:
- hERG channel blockade leading to sudden cardiac death (AOP 433, as adverse outcome)